# Pde4a (phosphodiesterase 4A)

Organism: Rattus norvegicus
Source: PhosphoSitePlus regulatory sites

Modified sites with a known effect (2):
- S140 phosphorylation: TTSQRREsFLYRSDS | function: protein conformation; enzymatic activity, induced | PMID 21323643
- S147 phosphorylation: SFLYRSDsDYDMSPK | function: molecular association, regulation; protein conformation | protein binding: AIP (disrupted); DISC1 (disrupted) | PMID 21323643

Protein type: EC 3.1.4.53; Nucleotide Metabolism - purine; Phosphodiesterase
UniProt: P54748
